A KEGG ortholog group

[Pathways]
* Endocytosis (map04144)
* Cholesterol metabolism (map04979)

[Diseases]
* Familial hypercholesterolemia (H00155)
* Familial autosomal recessive hypercholesterolemia (H01918)
* Atherosclerosis (H02505)

[Functional classification]
* KEGG Orthology (KO) > Brite Hierarchies > Protein families: genetic information processing > Membrane trafficking
* Membrane trafficking > Endocytosis > Clathrin-mediated endocytosis > LDLR adaptor proteins

Name of this ortholog: low density lipoprotein receptor adapter protein 1
KEGG ortholog K12474
Symbol: LDLRAP1, ARH

[Genes in model organisms]
* Homo sapiens (human): LDLRAP1
* Mus musculus (house mouse): Ldlrap1
* Rattus norvegicus (rat): Ldlrap1
* Danio rerio (zebrafish): ldlrap1a, si:dkey-71h2.2, ldlrap1b

[Cross-references]
* GO: 0030159 0035615 0050750

[References]
* Mishra SK et al. Functional dissection of an AP-2 beta2 appendage-binding sequence within the autosomal recessive hypercholesterolemia protein. J Biol Chem 280:19270-80 (2005) doi:10.1074/jbc.M501029200
